Data on one enzyme class from the literature (BRENDA)
Reaction: 2 4-coumaroyl-CoA + malonyl-CoA + H2O = 3 CoA + bisdemethoxycurcumin + 2 CO2

Ramirez-Ahumada, M.d.e.l.C.; Timmermann, B.N.; Gang, D.R. Biosynthesis of curcuminoids and gingerols in turmeric (Curcuma longa) and ginger (Zingiber officinale): identification of curcuminoid synthase and hydroxycinnamoyl-CoA thioesterases (2006), Phytochemistry, 67, 2017-2029.
Organisms: Curcuma longa
Natural substrates and products: 2 4-coumaroyl-CoA + malonyl-CoA + H2O -> 3 CoA + bisdemethoxycurcumin + 2 CO2; the curcuminoid synthase might also use feruloyl-CoA as substrate, via demethoxycurcumin, to curcumin, possible pathway overview
Substrates and products: curcuminoid synthase activity shows a requirement for both 4-coumaroyl-CoA and feruloyl-CoA to be present in the activity assay in order for any product to be observed
Function: metabolism (the enzyme is involved in the phenylpropanoid pathway. Thioesterase activities in Curcuma longa that cleave phenylpropanoid pathway CoA esters, are present at high levels in all tissues and may shunt phenylpropanoid pathway intermediates away from the production of curcuminoids and gingerols, thereby potentially playing a regulatory role in the biosynthesis of these compounds)
Source tissue: leaf (highest activity); rhizome; shoot
pH optimum: 8 (assay at)
Temperature optimum: 28 °C (assay at)

Katsuyama, Y.; Matsuzawa, M.; Funa, N.; Horinouchi, S. Production of curcuminoids by Escherichia coli carrying an artificial biosynthesis pathway (2008), Microbiology, 154, 2620-2628.
Organisms: Oryza sativa
Reaction and mechanism: 2 4-coumaroyl-CoA + malonyl-CoA + H2O = 3 CoA + bisdemethoxycurcumin + 2 CO2 (the reaction proceeds in three steps via formation of 4-coumaroyldiketide-CoA and 4-coumaroyl beta-keto acid, overview)
Natural substrates and products: 2 4-coumaroyl-CoA + malonyl-CoA + H2O -> 3 CoA + bisdemethoxycurcumin + 2 CO2; 2 cinnamoyl-CoA + malonyl-CoA + H2O -> 3 CoA + dicinnamoylmethane + 2 CO2
Substrates and products: 4-coumaroyl-CoA + cinnamoyl-CoA + malonyl-CoA + H2O -> 3 CoA + cinnamoyl-4-coumaroyl-methane + 2 CO2
Variants: construction of an artificial curcuminoid biosynthetic pathway, including reactions of phenylalanine ammonia-lyase from the yeast Rhodotorula rubra, 4-coumarate:CoA ligase from Lithospermum erythrorhizon and curcuminoid synthase from Oryza sativa in Escherichia coli for the production of curcuminoids. Cultivation of the recombinant Escherichia coli cells in the presence of tyrosine or phenylalanine, or both, leads to production of bisdemethoxycurcumin, dicinnamoylmethane and cinnamoyl-4-coumaroylmethane, overview. Another Escherichia coli system carrying the 4-coumarate:CoA ligase and the CUS genes is also useful for high-yield production of curcuminoids from exogenously supplemented phenylpropanoid acids 4-coumaric acid, cinnamic acid and ferulic acid
Temperature optimum: 26 °C (in vivo assay at)

Morita, H.; Wanibuchi, K.; Nii, H.; Kato, R.; Sugio, S.; Abe, I. Structural basis for the one-pot formation of the diarylheptanoid scaffold by curcuminoid synthase from Oryza sativa (2010), Proc. Natl. Acad. Sci. USA, 107, 19778-19783.
Organisms: Oryza sativa

Morita, H.; Wanibuchi, K.; Kato, R.; Sugio, S.; Abe, I. Expression, purification and crystallization of a plant type III polyketide synthase that produces diarylheptanoids (2010), Acta Crystallogr. Sect. F, 66, 948-950.
Organisms: Oryza sativa
Reaction and mechanism: 2 4-coumaroyl-CoA + malonyl-CoA + H2O = 3 CoA + bisdemethoxycurcumin + 2 CO2 (the reaction proceeds in three steps via formation of 4-coumaroyldiketide-CoA and 4-coumaroyl beta-keto acid, overview)
Natural substrates and products: 2 4-coumaroyl-CoA + malonyl-CoA + H2O -> 3 CoA + bisdemethoxycurcumin + 2 CO2; 2 feruloyl-CoA + malonyl-CoA + H2O -> 3 CoA + curcumin + 2 CO2
Substrates and products: 2 4-coumaroyl-CoA + malonyl-CoA + H2O -> 3 CoA + bisdemethoxycurcumin + 2 CO2 (the reaction proceeds in three steps via formation of 4-coumaroyldiketide-CoA and 4-coumaroyl beta-keto acid, overview); 2 feruloyl-CoA + malonyl-CoA + H2O -> 3 CoA + curcumin + 2 CO2 (the reaction proceeds in three steps via formation of feruloyldiketide-CoA and feruloyl beta-keto acid, overview)
Function: evolution (curcuminoid synthase is a plant-specific type III polyketide synthase and belongs to the chalcone synthase superfamily of type III polyketide synthases); enzyme structure-function relationship, overview
Subunits: enzyme structure-function relationship, overview
Crystal structure: purified recombinant His6-tagged enzyme, sitting drop vapour diffusion method, optimization of the crystallization conditions, mixing 0.0005 ml of protein solution, containing 10 mg/ml in 20 mM HEPES-NaOH, pH 7.0, 100 mM NaCl, and 2 mM DTT, with an equal volume of reservoir solution, containing 100 mM HEPES-NaOH, pH 7.8, 1995 mM ammonium sulfate, 3% dimethylsulfoxide, and 2 mM CoA, and equilibration against 0.1 ml reservoir solution, 20°C, cryoprotection in 100 mM HEPES-NaOH pH 7.8, 1330 mM ammonium sulfate, 2 mM CoA, 12% v/v glycerol and 14% w/v PEG 400, X-ray diffraction structure determination and analysis st 2.5 A resolution
Cloning: gene AK109558, expression of His6-tagged CUS in Escherichia coli strain BL21(DE3)-pLysS
Purification: recombinant His6-tagged enzyme from Escherichia coli strain BL21(DE3)-pLysS by nickel affinity and anion exchange chromatography, followed by gel filtration

Katsuyama, Y.; Ohnishi, Y.; Horinouchi, S. Production of dehydrogingerdione derivatives in Escherichia coli by exploiting a curcuminoid synthase from Oryza sativa and a beta-oxidation pathway from Saccharomyces cerevisiae (2010), ChemBioChem, 11, 2034-2041.
Organisms: Oryza sativa
Reaction and mechanism: 2 4-coumaroyl-CoA + malonyl-CoA + H2O = 3 CoA + bisdemethoxycurcumin + 2 CO2 (curcuminoid synthase catalyzes the formation of diketide-CoA by condensing 4-coumaroyl-CoA and malonyl-CoA. The resulting diketide-CoA is hydrolyzed and converted to a beta-keto acid. Finally, curcuminoid synthase catalyzes a decarboxylative condensation of the beta-keto acid with another molecule of 4-coumaroyl-CoA, to synthesize curcuminoid)
Natural substrates and products: 2 4-coumaroyl-CoA + malonyl-CoA + H2O -> 3 CoA + bisdemethoxycurcumin + 2 CO2
Substrates and products: 2 4-coumaroyl-CoA + malonyl-CoA + H2O -> 3 CoA + bisdemethoxycurcumin + 2 CO2 (curcuminoid synthase catalyzes the formation of diketide-CoA by condensing 4-coumaroyl-CoA and malonyl-CoA. The resulting diketide-CoA is hydrolyzed and converted to a beta-keto acid. Finally, curcuminoid synthase catalyzes a decarboxylative condensation of the beta-keto acid with another molecule of 4-coumaroyl-CoA, to synthesize curcuminoid); 4-coumaroyl-CoA + 3-oxodecanoyl-CoA -> (1E,4Z)-5-hydroxy-1-(4-hydroxyphenyl)dodeca-1,4-dien-3-one + CoA + CO2 + H2O; 4-coumaroyl-CoA + 3-oxododecanoyl-CoA -> (1E,4Z)-5-hydroxy-1-(4-hydroxyphenyl)tetradeca-1,4-dien-3-one + CoA + CO2 + H2O; 4-coumaroyl-CoA + 3-oxooctanoyl-CoA -> (1E,4Z)-5-hydroxy-1-(4-hydroxyphenyl)deca-1,4-dien-3-one + CoA + CO2 + H2O; 4-coumaroyl-CoA + 3-oxotetradecanoyl-CoA -> (1E,4Z)-5-hydroxy-1-(4-hydroxyphenyl)hexadeca-1,4-dien-3-one + CoA + CO2 + H2O; the enzyme is capable of synthesizing gingerol-related compounds by condensing 4-coumaroyl-CoA with 3-oxooctanoic acid (a beta-keto acid), or with 3-oxoocarboxyl-N-acetylcysteamine thioester, a diketide-CoA analogue, in vitro. The enzyme is inactive with 3-oxoacyl derivatives of chain lengths beow C8 and above C14, overview
Variants: production of several dehydrogingerdione (a gingerol derivative) analogues from a recombinant Escherichia coli strain in which an artificial biosynthesis pathway for dehydrogingerdione is reconstructed that is not based on the original biosynthesis pathway of gingerol derivatives in plants. The system consists of a 4-coumarate:CoA ligase from Lithospermum erythrorhizon, a fatty acid CoA ligase from Oryza sativa, a beta-oxidation system from Saccharomyces cerevisiae, and a curcuminoid synthase from Oryza sativa

Resmi, M.S.; Soniya, E.V. Molecular cloning and differential expressions of two cDNA encoding Type III polyketide synthase in different tissues of Curcuma longa L (2012), Gene, 491, 278-283.
Organisms: Curcuma longa
Function: evolution (curcuminoid synthase is type III polyketide synthase and belongs to the chalcone synthase superfamily of type III polyketide synthases)
Source tissue: leaf (high activity); ClPKS10 tissue specific expression pattern, overview; rhizome (very low activity); root (very low activity); shoot (moderate activity)
Subunits: x * 40000-45000
Cloning: ClPKS10, DNA and amino acid sequence determination and analysis, sequence comparison and phylogenetic analysis, tissue expression analysis and quantification by real-time PCR

Katsuyama, Y.; Matsuzawa, M.; Funa, N.; Horinouchi, S. In vitro synthesis of curcuminoids by type III polyketide synthase from Oryza sativa (2007), J. Biol. Chem., 282, 37702-37709.
Organisms: Oryza sativa
Reaction and mechanism: 2 4-coumaroyl-CoA + malonyl-CoA + H2O = 3 CoA + bisdemethoxycurcumin + 2 CO2 (no head-to-tail synthesis, the reaction begins with the thioesterification of the thiol moiety of Cys-174 by a starter molecule, 4-coumaroyl-CoA. Decarboxylative condensation of the first extender substrate, malonyl-CoA, onto the thioester of 4-coumarate results in the formation of a diketide-CoA intermediate. Subsequent hydrolysis of the intermediate yields a beta-keto acid, which in turn acts as the second extender substrate. The beta-keto acid is then joined to the Cys-174-bound 4-coumarate by decarboxylative condensation to form bisdemethoxycurcumin)
Natural substrates and products: 2 4-coumaroyl-CoA + malonyl-CoA + H2O -> 3 CoA + bisdemethoxycurcumin + 2 CO2
Substrates and products: 2 4-coumaroyl-CoA + malonyl-CoA + H2O -> 3 CoA + bisdemethoxycurcumin + 2 CO2 (product: a minor product is a triketide pyrone formed from one 4-coumaroyl-CoA and two malonyl-CoAs. No formation of 5-(4-hydroxyphenyl)-3-oxo-pent-4-enoic acid and 4-hydroxybenzalacetone); 2 feruloyl-CoA + malonyl-CoA + H2O -> 3 CoA + 4-hydroxy-6-[(E)-2-(4-hydroxy-3-methoxyphenyl)ethenyl]-2H-pyran-2-one + curcumin (very low activity); cinnamoyl-CoA + 2 malonyl-CoA + H2O -> 3 CoA + 4-hydroxy-6-[(E)-2-phenylethenyl]-2H-pyran-2-one + 2 CO2 (product: cinnamoyl-CoA reacts to form a triketide pyrone with a small amount of dicinnamoylmethane); cinnamoyl-CoA + 3-oxo-octanoate + H2O -> CoA + cinnamoyl(hexanoyl)methane + ?; cinnamoyl-CoA + 3-oxo-octanoyl-N-acetylcysteamine thioester + H2O -> CoA + cinnamoyl(hexanoyl)methane + ?; enzyme substrate specificity, mass spectrometric product analysis, curcuminoid synthase prefers 4-coumaroyl-CoA 2fold to cinnamoyl-CoA, detailed overview. Curcuminoid synthase appears to be capable of the synthesis of not only diarylheptanoids but also gingerol analogues, because it synthesized cinnamoyl(hexanoyl)methane, a putative intermediate of gingerol, from cinnamoyl-CoA and 3-oxooctanoic acid, feruloyl-CoA is a poor substrate, no activity with 3-oxo-5-phenyl-pent-4-enoic acid and 3-oxooctanoic acid as substrates. Products of curcuminoid synthase from diketide intermediates, relaxed specificity for the second extender substrate, overview
Function: evolution (curcuminoid synthase is a plant-specific single type III polyketide synthase, i.e. type III PKS, and belongs to the chalcone synthase superfamily of type III polyketide synthases)
Subunits: x * 43000, recombinant His-tagged enzyme, SDS-PAGE
Molecular weight: 43000 Da (x * 43000, recombinant His-tagged enzyme, SDS-PAGE)
pH optimum: 6.5
pH range: 6-8 (activity range, profile overview)
Temperature optimum: 45 °C
Temperature range: 25-60 °C (activity range, profile overview)
Cloning: expression of the His-tagged enzyme in Escherichia coli strain BL21 (DE3)
Purification: recombinant His-tagged enzyme from Escherichia coli strain BL21 (DE3)

Wang, S.; Zhang, S.; Zhou, T.; Zeng, J.; Zhan, J. Design and application of an in vivo reporter assay for phenylalanine ammonia-lyase (2013), Appl. Microbiol. Biotechnol., 97, 7877-7885.
Organisms: Oryza sativa
Application: analysis (engineering of an in vivo reporter assay for phenylalanine ammonia-lyase efficiency in Escherichia coli based on a plant type III polyketide biosynthetic pathway. The candidate phenylalanine ammonia-lyases are coexpressed with 4-coumarate:CoA ligase 4CL1 from Arabidopsis thaliana and curcuminoid synthase from Oryza sativa. A microplate-based assay is used to measure the titer of dicinnamoylmethane); synthesis (an engineered Escherichia coli strain expressing phenylalanine ammonia-lyase, 4-coumarate:CoA ligase 4CL1 from Arabidopsis thaliana and curcuminoid synthase from Oryza sativa leads to the production of dicinnamoylmethane at a high level of 0.36 g/l. Supplement of 2-fluoro-phenylalanine yields fluorinated dicinnamoylmethane derivatives, 6,6'-difluorodicinnamoylmethane and 6-fluoro-dicinnamoylmethane, of which the latter is a new curcuminoid)

Fang, Z.; Jones, J.A.; Zhou, J.; Koffas, M.A.G. Engineering Escherichia coli co-cultures for production of curcuminoids from glucose (2018), Biotechnol. J., 13, e1700576 .
Organisms: Oryza sativa Japonica Group
Application: synthesis (an artificial pathway for curcuminoid production in Escherichia coli is constructed. Overexpression of curcuminoid synthase from Oryza sativa in Escherichia coli results in the production of the major curcuminoid, bisdemethoxycurcumin from p-coumaric acid. It is demonstrated that enhancement of the intracellular malonyl-CoA pool is essential for increasing the final production titer of bisdemethoxycurcumin. Expression of a recombinant pathway that allows the conversion of malonate to malonyl-CoA encoded by genes matB and matC results in a 25fold improvement of final bisdemethoxycurcumin titer)

Kim, E.J.; Cha, M.N.; Kim, B.G.; Ahn, J.H. Production of curcuminoids in engineered Escherichia coli (2017), J. Microbiol. Biotechnol., 27, 975-982 .
Organisms: Oryza sativa Japonica Group
Substrates and products: 2 4-coumaroyl-CoA + malonyl-CoA + H2O -> 3 CoA + bisdemethoxycurcumin + 2 CO2
Cloning: PAL (phenylalanine ammonia lyase) or TAL (tyrosine ammonia lyase), along with Os4CL (p-coumaroyl-CoA ligase) and CUS genes, are introduced into Escherichia coli
Application: synthesis (production of curcuminoids in engineered Escherichia coli. PAL (phenylalanine ammonia lyase) or TAL (tyrosine ammonia lyase), along with Os4CL (p-coumaroyl-CoA ligase) and CUS (curcumin synthase) genes, are introduced into Escherichia coli, and each strain produces dicinnamoylmethane or bisdemethoxycurcumin, respectively. In order to increase the production of curcuminoids in Escherichia coli, the shikimic acid biosynthesis pathway, which increases the substrates for curcuminoid biosynthesis, is engineered. Using the engineered strains, the production of bisdemethoxycurcumin increases from 0.32 to 4.63 mg/l, and that of dicinnamoylmethane from 1.24 to 6.95 mg/l); synthesis (production of curcuminoids in engineered Escherichia coli. Two curcuminoids (dicinnamoylmethane and bisdemethoxycurcumin) are synthesized from glucose in Escherichia coli. PAL (phenylalanine ammonia lyase) or TAL (tyrosine ammonia lyase), along with Os4CL (p-coumaroyl-CoA ligase) and CUS genes, are introduced into Escherichia coli, and each strain produces dicinnamoylmethane or bisdemethoxycurcumin, respectively. In order to increase the production of curcuminoids in Escherichia coli, the shikimic acid biosynthesis pathway, which increases the substrates for curcuminoid biosynthesis, is engineered. Using the engineered strains, the production of bisdemethoxycurcumin increases from 0.32 to 4.63 mg/l, and that of dicinnamoylmethane from 1.24 to 6.95 mg/l)

Incha, M.R.; Thompson, M.G.; Blake-Hedges, J.M.; Liu, Y.; Pearson, A.N.; Schmidt, M.; Gin, J.W.; Petzold, C.J.; Deutschbauer, A.M.; Keasling, J.D. Leveraging host metabolism for bisdemethoxycurcumin production in Pseudomonas putida (2020), Metab. Eng. Commun., 10, e00119 .
Organisms: Oryza sativa Japonica Group
Application: synthesis (engineering of a Pseudomonas putida strain to produce bisdemethoxycurcumin)

Enzyme: EC 2.3.1.211: bisdemethoxycurcumin synthase.
Class: Transferases > Acyltransferases > Transferring groups other than aminoacyl groups
Synonyms: ClPKS10, curcuminoid synthase, CUS, Os07g0271500
MetaCyc pathways: 6-gingerol analog biosynthesis (engineered)
Ramirez-Ahumada 2006, Names used: curcuminoid synthase
Katsuyama 2008, Names used: curcuminoid synthase; CUS
Morita 2010a, Names used: curcuminoid synthase
Morita 2010b, Protein: gene AK109558
Morita 2010b, Names used: curcuminoid synthase; CUS
Katsuyama 2010, Names used: curcuminoid synthase; CUS
Resmi 2012, Protein: ClPKS10 (G9F7X3)
Resmi 2012, Names used: ClPKS10
Katsuyama 2007, Protein: Os07g0271500 (Q8LIL0)
Katsuyama 2007, Names used: curcuminoid synthase; CUS
Wang 2013, Protein: Os07g0271500 (Q8LIL0) (subsp. japonica)
Wang 2013, Names used: Os07g0271500
Fang 2018, Protein: Os07g0271500 (Q8LIL0)
Fang 2018, Names used: CUS
Kim 2017, Protein: Os07g0271500 (Q8LIL0)
Kim 2017, Names used: curcumin synthase; CUS; OsCUS
Incha 2020, Protein: Os07g0271500 (Q8LIL0)
Incha 2020, Names used: curcuminoid synthase; CUS